Ortholog: DNA polymerase (family X)
KEGG ortholog K02347
Symbol: polX, dpx

## Functional classification
KEGG Orthology (KO) > Brite Hierarchies > Protein families: genetic information processing > DNA repair and recombination proteins
DNA repair and recombination proteins > Prokaryotic type > Other factors with a suspected DNA repair function > DNA polymerase
DNA polymerases [br01612.html] > DNA polymerases in prokaryotes, eukaryotes and viruses

## Genes in model organisms
Bacillus subtilis subsp. subtilis 168: yshC

## Cross-references
COG: COG1796 COG1387

## References
Lecointe F et al. Involvement of an X family DNA polymerase in double-stranded break repair in the radioresistant organism Deinococcus radiodurans. Mol Microbiol 53:1721-30 (2004) doi:10.1111/j.1365-2958.2004.04233.x
Banos B et al. Editing of misaligned 3'-termini by an intrinsic 3'-5' exonuclease activity residing in the PHP domain of a family X DNA polymerase. Nucleic Acids Res 36:5736-49 (2008) doi:10.1093/nar/gkn526
